15-deoxyprostaglandin J2
Homo sapiens, Comparative Toxicogenomics Database, MeSH C477819

15-deoxyprostaglandin J2 results in increased expression of mRNA:
- CD36, FABP4, HGF (PMID 29408570)
- PCSK9 (PMID 22593575)
- PPARG (PMID 21354099)
- PRODH (PMID 17535976)
- PTGS2 (PMID 11840453)

15-deoxyprostaglandin J2 results in decreased expression of mRNA:
- CCND2, MYB (PMID 12649303)
- ATP5PF (PMID 15949477)
- FN1 (PMID 15908479)
- ICAM1 (PMID 17425601)
- SOD2 (PMID 23964924)

15-deoxyprostaglandin J2 results in decreased expression of protein:
- CCND2, MYB (PMID 12649303)
- FN1, SP1 (PMID 15908479)
- ICAM1 (PMID 17425601)
- SOD2 (PMID 23964924)

15-deoxyprostaglandin J2 results in increased expression of protein:
- CD14 (PMID 12649303)
- HGF (PMID 29408570)
- PCSK9 (PMID 22593575)
- PTGS2 (PMID 10866999)

15-deoxyprostaglandin J2 results in increased activity of protein:
- CASP3 (PMID 21683069)
- PPARG (PMID 10866999)

15-deoxyprostaglandin J2 results in decreased activity of protein:
- NFKB1, RELA (PMID 17425601)

15-deoxyprostaglandin J2 results in decreased secretion of protein:
- ATP5PF (PMID 15949477)

15-deoxyprostaglandin J2 results in decreased phosphorylation of protein:
- CREB1 (PMID 15908479)

15-deoxyprostaglandin J2 results in decreased localization of protein:
- EP300 (PMID 15641079)

15-deoxyprostaglandin J2 results in decreased degradation of protein:
- NFKBIA (PMID 15949477)

15-deoxyprostaglandin J2 affects the localization of protein:
- PPARG (PMID 23220503)

Interactions in context:
- 15-deoxyprostaglandin J2 results in decreased degradation of and results in increased stability of and results in increased expression of BIRC2 protein (PMID 12623786)
- 15-deoxyprostaglandin J2 promotes the reaction [Camptothecin results in increased activity of CASP3 protein] (PMID 21683069)
- Camptothecin promotes the reaction [15-deoxyprostaglandin J2 results in increased activity of CASP3 protein] (PMID 21683069)
- 15-deoxyprostaglandin J2 inhibits the reaction [RELA protein binds to CCL11 promoter] (PMID 15531761)
- 15-deoxyprostaglandin J2 inhibits the reaction [TNF protein results in increased expression of CCL11 mRNA] (PMID 15531761)
- 15-deoxyprostaglandin J2 inhibits the reaction [TNF protein results in increased expression of CCL11 protein] (PMID 15531761)
- Fluticasone promotes the reaction [15-deoxyprostaglandin J2 inhibits the reaction [TNF protein results in increased expression of CCL11 mRNA]] (PMID 15531761)
- Fluticasone promotes the reaction [15-deoxyprostaglandin J2 inhibits the reaction [TNF protein results in increased expression of CCL11 protein]] (PMID 15531761)
- PPARA protein affects the reaction [15-deoxyprostaglandin J2 inhibits the reaction [TNF protein results in increased expression of CCL11 protein]] (PMID 15531761)
- Salmeterol Xinafoate promotes the reaction [15-deoxyprostaglandin J2 inhibits the reaction [TNF protein results in increased expression of CCL11 mRNA]] (PMID 15531761)
- Salmeterol Xinafoate promotes the reaction [15-deoxyprostaglandin J2 inhibits the reaction [TNF protein results in increased expression of CCL11 protein]] (PMID 15531761)
- 15-deoxyprostaglandin J2 inhibits the reaction [TNF protein results in increased expression of CCL2 protein] (PMID 15531761)
- Fluticasone promotes the reaction [15-deoxyprostaglandin J2 inhibits the reaction [TNF protein results in increased expression of CCL2 protein]] (PMID 15531761)
- Salmeterol Xinafoate promotes the reaction [15-deoxyprostaglandin J2 inhibits the reaction [TNF protein results in increased expression of CCL2 protein]] (PMID 15531761)
- [15-deoxyprostaglandin J2 co-treated with Tetradecanoylphorbol Acetate] results in increased expression of CD36 protein (PMID 30218697)
- 15-deoxyprostaglandin J2 promotes the reaction [Berberine results in increased expression of CD36 mRNA] (PMID 29408570)
- Berberine promotes the reaction [15-deoxyprostaglandin J2 results in increased expression of CD36 mRNA] (PMID 29408570)
- Dibutyl Phthalate promotes the reaction [[15-deoxyprostaglandin J2 co-treated with Tetradecanoylphorbol Acetate] results in increased expression of CD36 protein] (PMID 30218697)
- 15-deoxyprostaglandin J2 inhibits the reaction [Biological Products results in increased expression of CXCL10 mRNA] (PMID 24471457)
- 15-deoxyprostaglandin J2 inhibits the reaction [Biological Products results in increased expression of CXCL10 protein] (PMID 24471457)
- 15-deoxyprostaglandin J2 affects the reaction [DNM1L protein binds to DNM1L protein binds to DNM1L protein binds to DNM1L protein] (PMID 20307494)
- 15-deoxyprostaglandin J2 promotes the reaction [Berberine results in increased expression of FABP4 mRNA] (PMID 29408570)
- Berberine promotes the reaction [15-deoxyprostaglandin J2 results in increased expression of FABP4 mRNA] (PMID 29408570)
- 15-deoxyprostaglandin J2 inhibits the reaction [IL1B protein results in increased acetylation of H3-4 protein] (PMID 15641079)
- 15-deoxyprostaglandin J2 inhibits the reaction [TNF protein results in increased acetylation of H4C16 protein] (PMID 15531761)
- 15-deoxyprostaglandin J2 promotes the reaction [Berberine results in increased expression of HGF mRNA] (PMID 29408570)
- 15-deoxyprostaglandin J2 promotes the reaction [Berberine results in increased expression of HGF protein] (PMID 29408570)
- Berberine promotes the reaction [15-deoxyprostaglandin J2 results in increased expression of HGF mRNA] (PMID 29408570)
- Berberine promotes the reaction [15-deoxyprostaglandin J2 results in increased expression of HGF protein] (PMID 29408570)
- 15-deoxyprostaglandin J2 inhibits the reaction [IFNG results in increased expression of STAT1 mRNA] (PMID 21268089)
- 15-deoxyprostaglandin J2 inhibits the reaction [Lipopolysaccharides results in increased expression of IL1A protein] (PMID 10866999)
- 15-deoxyprostaglandin J2 inhibits the reaction [IL1B protein results in increased expression of PTGS2 mRNA] (PMID 15641079)
- 15-deoxyprostaglandin J2 inhibits the reaction [IL1B protein results in increased expression of PTGS2 protein] (PMID 15641079)
- 15-deoxyprostaglandin J2 promotes the reaction [IL1B protein results in increased expression of PTGS2 mRNA] (PMID 12517972)
- 15-deoxyprostaglandin J2 inhibits the reaction [Dinoprostone results in increased expression of MMP9 mRNA] (PMID 19880272)
- 15-deoxyprostaglandin J2 inhibits the reaction [Dinoprostone results in increased secretion of MMP9 protein] (PMID 19880272)
- 15-deoxyprostaglandin J2 results in decreased activity of [RELA protein binds to NFKB1 protein] (PMID 17425601)
- 15-deoxyprostaglandin J2 inhibits the reaction [TNF protein results in increased degradation of NFKBIA protein] (PMID 10866999)
- 15-deoxyprostaglandin J2 inhibits the reaction [Lipopolysaccharides results in increased expression of NOS2 protein] (PMID 10866999)
- 15-deoxyprostaglandin J2 promotes the reaction [NR3C1 protein binds to PPARG protein] (PMID 15531761)
- Fluticasone promotes the reaction [15-deoxyprostaglandin J2 promotes the reaction [NR3C1 protein binds to PPARG protein]] (PMID 15531761)
- Salmeterol Xinafoate promotes the reaction [15-deoxyprostaglandin J2 promotes the reaction [NR3C1 protein binds to PPARG protein]] (PMID 15531761)
- 15-deoxyprostaglandin J2 affects the localization of and results in increased activity of PPARG protein (PMID 29408570)
- 15-deoxyprostaglandin J2 promotes the reaction [Berberine affects the localization of and results in increased activity of PPARG protein] (PMID 29408570)
- [15-deoxyprostaglandin J2 results in increased activity of PPARG protein] which results in decreased expression of SOD2 protein (PMID 23964924)
- [[15-deoxyprostaglandin J2 results in increased activity of PPARG protein] which results in decreased expression of SOD2 protein] which results in increased abundance of Reactive Oxygen Species (PMID 23964924)
- [15-deoxyprostaglandin J2 results in increased activity of PPARG protein] which results in increased susceptibility to Docetaxel (PMID 23964924)
- [15-deoxyprostaglandin J2 results in increased activity of PPARG protein] which results in increased susceptibility to Doxorubicin (PMID 23964924)
- 2-chloro-5-nitrobenzanilide inhibits the reaction [15-deoxyprostaglandin J2 results in increased activity of PPARG protein] (PMID 22992727)
- 2-chloro-5-nitrobenzanilide inhibits the reaction [[[15-deoxyprostaglandin J2 results in increased activity of PPARG protein] which results in decreased expression of SOD2 protein] which results in increased abundance of Reactive Oxygen Species] (PMID 23964924)
- Acetylcysteine inhibits the reaction [[[15-deoxyprostaglandin J2 results in increased activity of PPARG protein] which results in decreased expression of SOD2 protein] which results in increased abundance of Reactive Oxygen Species] (PMID 23964924)
- Berberine promotes the reaction [15-deoxyprostaglandin J2 affects the localization of and results in increased activity of PPARG protein] (PMID 29408570)
- 15-deoxyprostaglandin J2 inhibits the reaction [TNF protein results in increased expression of PTGS2 protein] (PMID 10866999)
- 15-deoxyprostaglandin J2 results in increased expression of and results in increased activity of PTGS2 protein (PMID 12517972)
- Dexamethasone inhibits the reaction [15-deoxyprostaglandin J2 results in increased expression of PTGS2 protein] (PMID 12517972)
- [lenabasum results in increased expression of PTGS2 mRNA] which results in increased abundance of 15-deoxyprostaglandin J2 (PMID 18840450)
- 2-chloro-5-nitrobenzanilide inhibits the reaction [15-deoxyprostaglandin J2 results in decreased expression of SOD2 mRNA] (PMID 23964924)
- 2-chloro-5-nitrobenzanilide inhibits the reaction [15-deoxyprostaglandin J2 results in decreased expression of SOD2 protein] (PMID 23964924)
- 15-deoxyprostaglandin J2 inhibits the reaction [Biological Products results in increased phosphorylation of and results in increased activity of STAT1 protein] (PMID 24471457)

Effects on cell and tissue processes:
- 15-deoxyprostaglandin J2 results in increased apoptotic DNA fragmentation, in Lung, Cell Line, Tumor (PMID 23220503)
- 15-deoxyprostaglandin J2 results in increased apoptotic DNA fragmentation, in Lung, Tumor Cells, Cultured (PMID 23220503)
- 2-chloro-5-nitrobenzanilide inhibits the reaction [15-deoxyprostaglandin J2 results in increased apoptotic DNA fragmentation], in Lung, Cell Line, Tumor (PMID 23220503)
- 2-chloro-5-nitrobenzanilide inhibits the reaction [15-deoxyprostaglandin J2 results in increased apoptotic DNA fragmentation], in Lung, Tumor Cells, Cultured (PMID 23220503)
- 15-deoxyprostaglandin J2 promotes the reaction [FAS affects apoptotic process], in HT29 Cells (PMID 14532729)
- 15-deoxyprostaglandin J2 results in decreased cell population proliferation, in Lung, Cell Line, Tumor (PMID 23220503)
- 15-deoxyprostaglandin J2 results in decreased cell population proliferation, in Lung, Tumor Cells, Cultured (PMID 23220503)
- 2-chloro-5-nitrobenzanilide inhibits the reaction [15-deoxyprostaglandin J2 results in decreased cell population proliferation], in Lung, Tumor Cells, Cultured (PMID 23220503)
- Prostaglandin D2 inhibits the reaction [15-deoxyprostaglandin J2 results in decreased cell population proliferation], in Lung, Tumor Cells, Cultured (PMID 23220503)
- 15-deoxyprostaglandin J2 results in increased mitochondrial fusion, in HeLa Cells (PMID 20307494)
- 15-deoxyprostaglandin J2 affects mitochondrion organization, in HeLa Cells (PMID 20307494)
- 4-(5H-dibenzo(a,d)cyclohepten-5-ylidene)-1-(4-(2H-tetrazol-5-yl)butyl)piperidine inhibits the reaction [[butenafine results in increased positive regulation of prostaglandin secretion] which results in increased secretion of 15-deoxyprostaglandin J2], in Foreskin, Keratinocytes, Cells, Cultured (PMID 24471457)
- [amorolfine results in increased positive regulation of prostaglandin secretion] which results in increased secretion of 15-deoxyprostaglandin J2, in Foreskin, Keratinocytes, Cells, Cultured (PMID 24471457)
- [butenafine results in increased positive regulation of prostaglandin secretion] which results in increased secretion of 15-deoxyprostaglandin J2, in Foreskin, Keratinocytes, Cells, Cultured (PMID 24471457)
- [Itraconazole results in increased positive regulation of prostaglandin secretion] which results in increased secretion of 15-deoxyprostaglandin J2, in Foreskin, Keratinocytes, Cells, Cultured (PMID 24471457)
- [Ketoconazole results in increased positive regulation of prostaglandin secretion] which results in increased secretion of 15-deoxyprostaglandin J2, in Foreskin, Keratinocytes, Cells, Cultured (PMID 24471457)
- [luliconazole results in increased positive regulation of prostaglandin secretion] which results in increased secretion of 15-deoxyprostaglandin J2, in Foreskin, Keratinocytes, Cells, Cultured (PMID 24471457)
- [Terbinafine results in increased positive regulation of prostaglandin secretion] which results in increased secretion of 15-deoxyprostaglandin J2, in Foreskin, Keratinocytes, Cells, Cultured (PMID 24471457)
- 15-deoxyprostaglandin J2 promotes the reaction [Berberine results in increased positive regulation of protein import into nucleus], in Colon, Fibroblasts, Cell Line (PMID 29408570)
- 15-deoxyprostaglandin J2 promotes the reaction [[Berberine results in increased positive regulation of protein import into nucleus] which affects the localization of PPARG protein], in Colon, Fibroblasts, Cell Line (PMID 29408570)
- 15-deoxyprostaglandin J2 results in increased positive regulation of protein import into nucleus, in Colon, Fibroblasts, Cell Line (PMID 29408570)
- [15-deoxyprostaglandin J2 results in increased positive regulation of protein import into nucleus] which affects the localization of PPARG protein, in Colon, Fibroblasts, Cell Line (PMID 29408570)
- Berberine promotes the reaction [15-deoxyprostaglandin J2 results in increased positive regulation of protein import into nucleus], in Colon, Fibroblasts, Cell Line (PMID 29408570)
- Berberine promotes the reaction [[15-deoxyprostaglandin J2 results in increased positive regulation of protein import into nucleus] which affects the localization of PPARG protein], in Colon, Fibroblasts, Cell Line (PMID 29408570)
- [[15-deoxyprostaglandin J2 results in increased activity of PPARG protein] which results in decreased expression of SOD2 protein] which results in increased positive regulation of reactive oxygen species biosynthetic process, in Breast, Cell Line, Tumor (PMID 23964924)
- 2-chloro-5-nitrobenzanilide inhibits the reaction [[[15-deoxyprostaglandin J2 results in increased activity of PPARG protein] which results in decreased expression of SOD2 protein] which results in increased positive regulation of reactive oxygen species biosynthetic process], in Breast, Cell Line, Tumor (PMID 23964924)
- Acetylcysteine inhibits the reaction [[[15-deoxyprostaglandin J2 results in increased activity of PPARG protein] which results in decreased expression of SOD2 protein] which results in increased positive regulation of reactive oxygen species biosynthetic process], in Breast, Cell Line, Tumor (PMID 23964924)
